MNXR168157: reaction in the MetaNetX namespace

Reaction: 1,2-dioctanoyl-sn-glycero-3-phospho-(1D-myo-inositol) (MNXM101196) + phosphate (MNXM9) = 1,2-dioctanoyl-sn-glycero-3-phospho-(1D-myo-inositol-5-phosphate) (MNXM146036) + H2O (WATER)
Mass and charge balanced.
Compounds:
- 1,2-dioctanoyl-sn-glycero-3-phospho-(1D-myo-inositol) (MNXM101196; chebi:65221), C25H46O13P, charge -1, SMILES CCCCCCCC(=O)OC[C@H](COP(=O)([O-])O[C@@H]1[C@H](O)[C@H](O)[C@@H](O)[C@H](O)[C@H]1O)OC(=O)CCCCCCC
- phosphate (MNXM9; chebi:43474), HO4P, charge -2, SMILES [H]OP(=O)([O-])[O-]
- 1,2-dioctanoyl-sn-glycero-3-phospho-(1D-myo-inositol-5-phosphate) (MNXM146036; chebi:78911), C25H45O16P2, charge -3, SMILES CCCCCCCC(=O)OC[C@H](COP(=O)([O-])O[C@H]1[C@H](O)[C@@H](OP(=O)([O-])[O-])[C@H](O)[C@@H](O)[C@H]1O)OC(=O)CCCCCCC
- H2O (WATER; mnx:WATER), H2O, charge 0, SMILES [H]O[H]

The same reaction in each source database:
- Rhea 42308: 1,2-dioctanoyl-sn-glycero-3-phospho-(1D-myo-inositol-5-phosphate) + H2O = 1,2-dioctanoyl-sn-glycero-3-phospho-(1D-myo-inositol) + phosphate
